ic_1306: Extracellular exchange
Organism: Escherichia coli CFT073
384 reactions.

Boundary reactions, extracellular space, leaves the system: Agmatine; 2-Oxoglutarate; Beta-Alanine; D-Alanine; L-Alanine; D-Alanyl-D-alanine; D-Allose; N-Acetylmuramate; Aerobactin; L-Arginine; N-Acetylneuraminate; Allantoin; 4-Amino-4-deoxy-L-arabinose modified core oligosaccharide lipid A; L-Ascorbate; AMP; L-Asparagine; Arsenite; N-Acetyl-D-glucosamine(anhydrous)N-Acetylmuramic acid; L-Aspartate; Biotin; L-Arabinose; Butyrate (n-C4:0); Butanesulfonate; O-Acetyl-L-serine; Adenine; Cobinamide; Arbutin; Adenosine; Aerobactin minus Fe3; Adenosylcobalamin; Silver; Core oligosaccharide lipid A; Cadmium; Cys Gly; Choline; N,N'-diacetylchitobiose; Citrate; Chloramphenicol; CMP; Cyanate; D-Cysteine; L-Cysteine; Cytidine; Dopamine; Core oligosaccharide lipid A diphosphate; Dihydroxyacetone; DIMP C10H12N4O7P; Deoxyadenosine; DAMP; Coprogen; Decanoate (n-C10:0); DCMP; Deoxyinosine; Dimethyl sulfide; Dimethyl sulfoxide; Deoxycytidine; Coprogen unloaded (no Fe(III)); Dodecanoate (n-C12:0); Doxorubicin; DTMP; L-Carnitine; DUMP; Deoxyuridine; (enterobacterial common antigen)x4 core oligosaccharide lipid A; DGMP; Deoxyguanosine; Phosphoethanolamine KDO(2)-lipid (A); D-Carnitine; Enterochelin; Ethanolamine; Ethanesulfonate; Cytosine; Ethanol; D-Fructose 6-phosphate; Formaldehyde; Ferroxamine minus Fe(3); Formate; D-Glucose 1-phosphate; D-Fructose; Fe(III)dicitrate; Ferric 2,3-dihydroxybenzoylserine; Cu+; Fe(III)hydroxamate; Fructoselysine; D-Fructuronate; L-Fucose; Fe(III)hydoxamate, unloaded; Ferrichrome; Ferrichrome minus Fe(III); Fe-enterobactin; Fumarate; Fusidic acid; Generic ferrioxamine-Fe-III; Hydrogen cyanide; Sn-Glycero-3-phosphocholine; Sn-Glycero-3-phosphoethanolamine; D-Galactarate; Glycerophosphoglycerol; Sn-Glycero-3-phospho-1-inositol; Glycerophosphoserine; D-Glucose 6-phosphate; D-Galactose; Beta D-Galactose; Alpha-D-Galactose 1-phosphate; D-Galactonate; L-Galactonate; Galactitol; D-Galacturonate; D-Glucosamine; D-Gluconate; D-Glucosamine 6-phosphate; Gamma-butyrobetaine; D-Glucarate; GDP; D-Glucuronate; D-Glucuronate 1-phosphate; L-Glutamine; L-Glutamate; Glycine; D-Glyceraldehyde; Glycine betaine; Glycerol; Hydrogen peroxide; Hydrogen sulfide; (R)-Glycerate; Glycerol 2-phosphate; Glycerol 3-phosphate; Glycolate; GMP; Guanosine; Oxidized glutathione; Reduced glutathione; GTP; Guanine; Hydrogen; O-Phospho-L-serine; Putrescine; Pyridoxamine; Pyridoxal; Pyridoxine; Pyruvate; Hepta-acylated core oligosaccharide lipid A (E. coli); Hepta-acylated KDO(2)-lipid (A); Hexadecanoate (n-C16:0); Hexadecenoate (n-C16:1); Mercury charged 2; L-Histidine; L-Homoserine; Hexanoate (n-C6:0); Hypoxanthine.
Boundary reactions, extracellular space, leaves the system: L-Idonate; L-Isoleucine; IMP; Indole; Quinate; Alpha-D-Ribose 5-phosphate; Rifampin; D-Ribose; L-Rhamnose; D-Sorbitol; Myo-Inositol; Inosine; Isethionic acid; KDO(2)-lipid IV(A); D-Serine; L-Serine; Shikimate; D-Lactate; L-Lactate; Lactose; L-Leucine; KDO(2)-lipid (A); Cold adapted KDO(2)-lipid (A); Lipoate; L-Lysine; Sulfur dioxide; Sulfite; Spermidine; Succinate; Sucrose; Sulfoacetate; D-tartrate; L-Lyxose; D-Malate; L-Malate; Maltose; L-tartrate; Taurine; Thiocyanate; Thiamin; L-Threonine; Maltohexaose; Maltopentaose; Maltotriose; Maltotetraose; L-Threonine O-3-phosphate; D-Mannose; D-Mannose 6-phosphate; 2(alpha-D-Mannosyl)-D-glycerate; Thymine; Thymidine; Trimethylamine; Trimethylamine N-oxide; Melibiose; Methanol; D-Methionine; L-Methionine; L-methionine-R-sulfoxide; Trehalose; L-Methionine Sulfoxide; Minocycline; Myo-Inositol hexakisphosphate; Thiosulfate; Tetradecanoate (n-C14:0); Tetradecenoate (n-C14:1); Tetracycline; S-Methyl-L-methionine; D-Mannitol; Tyramine; L-Tyrosine; Methanesulfonate; Phosphotyrosine; Nitrous oxide; Nicotinate; UDP-N-acetyl-D-glucosamine; UDP-N-acetyl-D-galactosamine; UDPglucose; UDPgalactose; UDP-D-glucuronate; (R)-Propane-1,2-diol; UMP; Uracil; Urea; NMN; Nitric oxide; Nitrite; Nitrate; Novobiocin; (O16 antigen)x4 core oligosaccharide lipid A; Uridine; L-Valine; Xanthine; Superoxide anion; Octadecanoate (n-C18:0); Xanthosine 5'-phosphate; Xanthosine; Octadecenoate (n-C18:1); (S)-Propane-1,2-diol; Octanoate (n-C8:0); Ornithine; Orotate; D-Xylose; L-Xylulose; Phenylacetaldehyde; Phenethylamine; L-Phenylalanine; 1,4-alpha-D-glucan; Protoheme; (R)-Pantothenate; Propionate (n-C3:0); Propanal; Phenylpropanoate; Phosphonate; L-Proline; L-Prolinylglycine; 1,5-Diaminopentane; Psicoselysine; 2',3'-Cyclic AMP; 2',3'-Cyclic CMP; 2',3'-Cyclic GMP; 2',3'-Cyclic UMP; 2,3-diaminopropionate; Meso-2,6-Diaminoheptanedioate; 2-Dehydro-3-deoxy-D-gluconate; 3,4-Dihydroxyphenylacetaldehyde; 3 AMP; 3 CMP; Guanosine 3 phosphate; 3-hydroxycinnamic acid; 3-Hydroxypropanoate; 3-(3-hydroxy-phenyl)propionate; 3 UMP; 4-Aminobutanoate; 4-Hydroxyphenylacetaldehyde; 5-Dehydro-D-gluconate; 5-Methylthio-D-ribose; L-alanine-D-glutamate; L-alanine-D-glutamate-meso-2,6-diaminoheptanedioate; L-alanine-D-glutamate-meso-2,6-diaminoheptanedioate-D-alanine; L-alanine-L-glutamate; Acetate; Acetoacetate; Acetaldehyde; N-Acetyl-D-galactosamine; N-Acetyl-D-galactosamine 1-phosphate; N-Acetyl-D-glucosamine; N-Acetyl-D-glucosamine 1-phosphate; N-Acetyl-D-mannosamine; Residual-atoms-of-reaction-DMBZIDSYN; 4-Hydroxyphenylacetate.
Boundary reactions, extracellular space, leaves the system: 4-Aminobenzoate; Cis-Aconitate; Ferrioxamine-B; Tricarballylate; Trithionate; 4-Hydroxy-L-threonine; Ferrioxamine-E; Phosphoenolpyruvate; 2-3-dihydroxybenzoylserine trimer; Tetrathionate; Salmochelin-S4; D-Tagatose; Oxaloacetate; Salmochelin-S2-Fe-III; Ferrioxamine-E-fe; L Cystine; 2-3-dihydroxybenzoylserine trimer-Fe-III; Deoxyribose; Ferrioxamine-B-fe; Salmochelin-S4-Fe-III; D-Glycerate 2-phosphate; Formamide; Membrane LPS mixture; Salmochelin-SX; 2-Aminoethylphosphonate; Isocitrate; O-antigen-x20-core-oligosaccharide-lipid-A; Salmochelin-S2; N Ribosylnicotinamide; Aminoimidazole-riboside; Iron; 1-deoxy-D-xylulose; 3-Phospho-D-glycerate; Undecaprenyl diphosphate galactose-rhamnose-mannose-abequose; Ferrioxamine-G-fe; Undecaprenyl diphosphate galactose-rhamnose-mannose-abequose-acetyl; L-gulonate; Ferrioxamine-G; Diacetyl C4H6O2; KO-KDO-LIPID A; 3 Hydroxyphenylacetic acid; R R 2 3 Butanediol C4H10O2; 1,3-Propanediol; Ribitol; Cellobiose; Benzoate; O6 antigen x4 core oligosaccharide lipid A; D-Arabitol; 3 Nitrotyramine; 6 Aminopenicillanic acid; 4 Hydroxyphenylacetic acid; Penicillin G; Phenylacetic acid; Salicin; D Galactosamine; Raffinose; D Arabinose.
Boundary reactions, extracellular space, both ways: Calcium; Cob(I)alamin; Chloride; CO2; Co2+; Fe2+; Iron (Fe3+); Copper; D-Glucose; H+; H2O; Potassium; Selenate; Selenite; Sulfate; L-Tryptophan; Magnesium; Manganese; Molybdate; Tungstate; Sodium; Ammonium; Nickel; O2; Zinc; Phosphate.
Boundary reactions, extracellular space, closed by default: Chitobiose.